Atp6v1b1 (MGI:MGI:103285)
GO-CAM causal activity model. Organism: Mus musculus.

Annotated activities:
- Atp6v1b1 acts causally upstream of or within regulation of gene expression [mutant phenotype: PMID 23269648]
- Atp6v1b1 acts causally upstream of or within potassium ion homeostasis [mutant phenotype: PMID 24051376]
- Atp6v1b1 acts causally upstream of or within sensory perception of sound [sequence orthology: PMID 14585495]
- Atp6v1b1 acts causally upstream of or within regulation of pH [mutant phenotype: PMID 16174750]
- Atp6v1b1 acts causally upstream of or within renal water homeostasis [mutant phenotype: PMID 24051376]
- Atp6v1b1 acts causally upstream of or within renal sodium ion transport [mutant phenotype: PMID 24051376]
- Atp6v1b1 acts causally upstream of or within ATP metabolic process [mutant phenotype: PMID 24051376]
- Atp6v1b1 acts causally upstream of or within prostaglandin metabolic process [mutant phenotype: PMID 24051376]
- Atp6v1b1 acts causally upstream of or within adult behavior [mutant phenotype: PMID 23028982]
- Atp6v1b1 acts causally upstream of or within renal sodium excretion [mutant phenotype: PMID 24051376]
- Atp6v1b1 acts causally upstream of or within chloride ion homeostasis [mutant phenotype: PMID 24051376]
- Atp6v1b1 acts causally upstream of or within olfactory behavior [mutant phenotype: PMID 23028982]
- Atp6v1b1 has proton transmembrane transporter activity; occurs in collecting duct [mutant phenotype: PMID 16174750]
Other statements:
- Atp6v1b1 (located in apical plasma membrane) [direct assay: PMID 23028982]
- Atp6v1b1 (located in basolateral plasma membrane (part of collecting duct)) [direct assay: PMID 14585495]
- Atp6v1b1 (located in basolateral plasma membrane) [sequence orthology: PMID 17959750]
- Atp6v1b1 (located in membrane (part of renal cortex)) [direct assay: PMID 14585495]
- Atp6v1b1 (located in membrane (part of renal medulla)) [direct assay: PMID 14585495]